OptFlux repository model iRP911: Exchange and demand reactions
Organism: an organism that the file does not name
65 reactions.

Boundary reactions, extracellular space, both ways: formaldehyde; methanol; O2; NH3; CO2; phosphate; succinate; fumarate; citrate; glycolate; formate; oxalate; acetate; D-gluconate; putrescine; 2-oxoglutarate; SO42-; Na+; thiosulfate; NO3-; L-glutamate; L-aspartate; H2O; ethanolamine; (S)-malate; pyruvate; D-glucose; D-ribose; 5-dehydro-D-gluconate; Co2+; H+; molybdate; K+; Ca2+; Cu2+; Mn2+; Cl-; Zn2+; Mg2+; D-arabinose; L-arabinose; D-arabinonate; L-arabinonate; L-lyxose; D-xylose; D-xylonate; L-lyxonate; D-ribonate; 2-deoxy-D-ribonate; acetoacetate; propanoate; 3-O-b-D-galactopyranosyl-D-arabinose; 3-O-b-D-galactopyranosyl-D-arabinonate; decanoate; 2-deoxy-D-ribose; methylamine; ethylamine; ethanol; L-tartrate; glycerone; (S)-lactate; 1,2-propanediol.
Boundary reactions, cytosol, both ways: H2O2.
Boundary reactions, extracellular space, enters the system: Fe2+.
Boundary reactions, cytosol, enters the system: Light.